Drug: Levalbuterol tartrate (USAN)
KEGG drug D04703
Also called: Xopenex HFA (TN)

Properties
* Formula: (C13H21NO3)2. C4H6O6
* Exact mass: 628.3207
* Mol weight: 628.71

Efficacy
* Antiasthmatic, Bronchodilator, beta2-Adrenergic receptor agonist

Targets
* ADRB2

Pathways of the targets
* Calcium signaling pathway (hsa04020)
* cAMP signaling pathway (hsa04024)
* Neuroactive ligand-receptor interaction (hsa04080)

Interactions
* Drug interaction

Class
* Cardiovascular agent
* DG01456  Adrenergic receptor agonist
* DG01455  beta-Adrenergic receptor agonist
* DG01452  beta2-Adrenergic receptor agonist

Classification
* USP drug classification > Respiratory Tract/Pulmonary Agents > Bronchodilators, Sympathomimetic > Levalbuterol
* Drug groups > Cardiovascular agent > DG01456  Adrenergic receptor agonist > DG01455  beta-Adrenergic receptor agonist > DG01452  beta2-Adrenergic receptor agonist > DG01235  Levalbuterol
* Target-based classification of drugs > G Protein-coupled receptors > Rhodopsin family > Adrenaline > ADRB2

Comment
* Phenethylamine derivative
* Chemical structure group: DG01235
* Product (DG01235): D02281<US> D04703<US>

Cross-references
* CAS: 661464-94-4
* PubChem: 47206533
* LigandBox: D04703
